Disease: Aplasia of lacrimal and salivary glands
KEGG disease H00677
Category: Congenital malformation

Aplasia of lacrimal and salivary glands (ALSG) is a rare autosomal dominant condition characterized by insufficient development of the lacrimal and salivary systems. Patients with ALSG suffer from irritable eyes and dryness of the mouth. Mutations in FGF10 were recently described in ALSG.

Genes
  FGF10 (fibroblast growth factor 10)

Pathways
  Calcium signaling pathway (hsa04020)
  MAPK signaling pathway (hsa04010)
  Regulation of actin cytoskeleton (hsa04810)

Classification
  Human diseases in ICD-11 classification > 20 Developmental anomalies > Structural developmental anomalies primarily affecting one body system > Structural developmental anomalies of the eye, eyelid or lacrimal apparatus > LA14  Structural developmental anomalies of eyelid, lacrimal apparatus or orbit

Comment
  Lacrimo-auriculo-dento-digital syndrome (LADD), a closely related disorder, is described in H00642.

Cross-references
  ICD-11: LA14.10
  MeSH: C562407
  OMIM: 180920

References
  Entesarian M et al. FGF10 missense mutations in aplasia of lacrimal and salivary glands (ALSG). Eur J Hum Genet 15:379-82 (2007) PMID:17213838 [description, gene]
  Entesarian M et al. Mutations in the gene encoding fibroblast growth factor 10 are associated with aplasia of lacrimal and salivary glands. Nat Genet 37:125-7 (2005) PMID:15654336 [description, gene]
  Scheckenbach K et al. An intronic alteration of the fibroblast growth factor 10 gene causing ALSG-(aplasia of lacrimal and salivary glands) syndrome. BMC Med Genet 9:114 (2008) PMID:19102732 [description, gene]
